Protoheme biosynthesis in Cronobacter sakazakii (strain ATCC BAA-894) (Enterobacter sakazakii)

Class: Porphyrin-containing compound metabolism

Sub-pathway: protoheme from protoporphyrin-IX
Step 1 of 1: Ferrochelatase, gene hemH (ESA_02788), UniProt A7MNM8, EC 4.98.1.1
  heme b + 2 H(+) = protoporphyrin IX + Fe(2+) [RHEA:22584]
  Location: Cytoplasm
  Function: Catalyzes the ferrous insertion into protoporphyrin IX.
  Evidence for the pathway: by sequence model
